enabled by gpc4 Drer
GO-CAM causal activity model. Organism: Danio rerio.

Activities:
1. activity of gpc4 [mutant phenotype: PMID 19777561]
   is causally upstream of or within pharyngeal system development [mutant phenotype: PMID 19777561]

Gene products: gpc4